MNXR184700: 23S rRNA (adenine(2030)-N(6))-methyltransferase

Reaction: S-adenosyl-L-homocysteine (MNXM1102167) + H(+) (MNXM1) + 23S-rRNA-N6-methyladenine1618 (MNXM481834) = S-adenosyl-L-methionine (MNXM1363767) + adenine1408 in 16S rRNA (MNXM14028)
Mass and charge balanced.
Compounds:
- S-adenosyl-L-homocysteine (MNXM1102167; chebi:57856), C14H20N6O5S, charge 0, SMILES NC1=NC=NC2=C1N=CN2[C@@H]1O[C@H](CSCC[C@H]([NH3+])C(=O)[O-])[C@@H](O)[C@H]1O
- H(+) (MNXM1; mnx:PROTON), H, charge 1, SMILES [H+]
- 23S-rRNA-N6-methyladenine1618 (MNXM481834; seedM:cpd21945), C11H13N5O10P2*2, charge -2, SMILES [*]OP(=O)([O-])OC[C@H]1O[C@@H](N2C=NC3=C(NC)N=CN=C32)[C@H](O)[C@@H]1OP(=O)([O-])O[*]
- S-adenosyl-L-methionine (MNXM1363767; chebi:59789), C15H23N6O5S, charge 1, SMILES C[S+](CC[C@H]([NH3+])C(=O)[O-])C[C@H]1O[C@@H](N2C=NC3=C2N=CN=C3N)[C@H](O)[C@@H]1O
- adenine1408 in 16S rRNA (MNXM14028; metacycM:16S-rRNA-adenine1408), C10H11N5O10P2*2, charge -2, SMILES [*]OP(=O)([O-])OC[C@H]1O[C@@H](N2C=NC3=C(N)N=CN=C32)[C@H](O)[C@@H]1OP(=O)([O-])O[*]
EC numbers: 2.1.1.266 (23S rRNA (adenine(2030)-N(6))-methyltransferase); 2.1.1.346 (U6 snRNA m(6)A methyltransferase); 2.1.1.348 (mRNA m(6)A methyltransferase)

The same reaction in each source database:
- ModelSEED rxn42603: S-Adenosyl-L-methionine + 16S-rRNA-adenine1408 = S-Adenosyl-homocysteine + H+ + 23S-rRNA-N6-methyladenine1618
